Reactions with no subsystem in Clostridium luticellarii (part 2 of 2)
Subsystem of Scott2024 - Genome-scale metabolic model of Clostridium luticellarii (BioModels MODEL2411260001), a genome-scale metabolic model of Clostridium luticellarii. It holds 206 reactions and 116 genes.

- H+ + NADH + Trans-3-cis-9-palmitoleoyl-[acyl-carrier protein] => Cis-hexadec-9-enoyl-[acyl-carrier protein] (n-C16:1) + NAD+ in the cytosol. Enoyl-[acyl-carrier-protein] reductase (NADH) (n-C16:1) (EC 1.3.1.9), encoded by CLJU_RS20775. MetaNetX MNXR97857.
- Glycerol 3-phosphate + Cis-hexadec-9-enoyl-[acyl-carrier protein] (n-C16:1) => 1-hexadec-9-enoyl-sn-glycerol 3-phosphate + Acyl carrier protein in the cytosol. Glycerol-3-phosphate acyltransferase (C16:1) (EC 2.3.1.15), encoded by CLJU_RS06280. MetaNetX MNXR99859.
- 1-hexadec-9-enoyl-sn-glycerol 3-phosphate + Cis-hexadec-9-enoyl-[acyl-carrier protein] (n-C16:1) => Acyl carrier protein + 1,2-dihexadec-9-enoyl-sn-glycerol 3-phosphate in the cytosol. 1-hexadec-7-enoyl-sn-glycerol 3-phosphate O-acyltransferase (n-C16:1) (EC 2.3.1.51), encoded by CLJU_RS03245 or CLJU_RS19340. MetaNetX MNXR95564.
- CTP + H+ + 1,2-dihexadec-9-enoyl-sn-glycerol 3-phosphate => CDP-1,2-dihexadec-9-enoylglycerol + Diphosphate in the cytosol. CDP-diacylglycerol synthetase (n-C16:1) (EC 2.7.7.41), encoded by CLJU_RS06465. MetaNetX MNXR97159.
- CDP-1,2-dihexadec-9-enoylglycerol + Glycerol 3-phosphate => CMP + H+ + Phosphatidylglycerophosphate (dihexadec-9-enoyl, n-C16:1) in the cytosol. Phosphatidylglycerol synthase (n-C16:1) (EC 2.7.8.5), encoded by PRR84217.1 or PRR80938.1. MetaNetX MNXR102594.
- H2O + Phosphatidylglycerophosphate (dihexadec-9-enoyl, n-C16:1) => Phosphatidylglycerol (dihexadec-9-enoyl, n-C16:1) + Phosphate in the cytosol. Phosphatidylglycerol phosphate phosphatase (n-C16:1) (EC 3.1.3.27), no gene assigned. MetaNetX MNXR102565.
- H+ + Cis-hexadec-9-enoyl-[acyl-carrier protein] (n-C16:1) + Malonyl-[acyl-carrier protein] => 3-oxo-cis-vacc-11-enoyl-[acyl-carrier protein] + Acyl carrier protein + CO2 in the cytosol. 3-oxoacyl-[acyl-carrier-protein] synthase (n-C18:1) (EC 2.3.1.179), encoded by PRR85645.1. MetaNetX MNXR94962.
- 3-oxo-cis-vacc-11-enoyl-[acyl-carrier protein] + H+ + NADPH => (R)-3-hydroxy-cis-vacc-11-enoyl-[acyl-carrier protein] + NADP+ in the cytosol. 3-oxoacyl-[acyl-carrier-protein] reductase (n-C18:1) (EC 1.1.1.100), encoded by CLJU_RS20765. MetaNetX MNXR94949.
- (R)-3-hydroxy-cis-vacc-11-enoyl-[acyl-carrier protein] => H2O + Trans-3-cis-11-vacceoyl-[acyl-carrier protein] in the cytosol. 3-hydroxyacyl-[acyl-carrier-protein] dehydratase (n-C18:1) (EC 4.2.1.61), encoded by CLJU_RS20750. MetaNetX MNXR94884.
- H+ + NADH + Trans-3-cis-11-vacceoyl-[acyl-carrier protein] => NAD+ + Cis-octadec-11-enoyl-[acyl-carrier protein] (n-C18:1) in the cytosol. Enoyl-[acyl-carrier-protein] reductase (NADH) (n-C18:1) (EC 1.3.1.9), encoded by CLJU_RS20775. MetaNetX MNXR97861.
- Glycerol 3-phosphate + Cis-octadec-11-enoyl-[acyl-carrier protein] (n-C18:1) => 1-octadec-11-enoyl-sn-glycerol 3-phosphate + Acyl carrier protein in the cytosol. Glycerol-3-phosphate acyltransferase (C18:1) (EC 2.3.1.15), encoded by CLJU_RS06280. MetaNetX MNXR99862.
- 1-octadec-11-enoyl-sn-glycerol 3-phosphate + Cis-octadec-11-enoyl-[acyl-carrier protein] (n-C18:1) => Acyl carrier protein + 1,2-dioctadec-11-enoyl-sn-glycerol 3-phosphate in the cytosol. 1-octadec-7-enoyl-sn-glycerol 3-phosphate O-acyltransferase (n-C18:1) (EC 2.3.1.51), encoded by CLJU_RS03245 or CLJU_RS19340. MetaNetX MNXR95567.
- CTP + H+ + 1,2-dioctadec-11-enoyl-sn-glycerol 3-phosphate => CDP-1,2-dioctadec-11-enoylglycerol + Diphosphate in the cytosol. CDP-diacylglycerol synthetase (n-C18:1) (EC 2.7.7.41), encoded by CLJU_RS06465. MetaNetX MNXR97161.
- CDP-1,2-dioctadec-11-enoylglycerol + Glycerol 3-phosphate => CMP + H+ + Phosphatidylglycerophosphate (dioctadec-11-enoyl, n-C18:1) in the cytosol. Phosphatidylglycerol synthase (n-C18:1) (EC 2.7.8.5), encoded by PRR84217.1 or PRR80938.1. MetaNetX MNXR102596.
- H2O + Phosphatidylglycerophosphate (dioctadec-11-enoyl, n-C18:1) => Phosphatidylglycerol (dioctadec-11-enoyl, n-C18:1) + Phosphate in the cytosol. Phosphatidylglycerol phosphate phosphatase (n-C18:1) (EC 3.1.3.27), no gene assigned. MetaNetX MNXR102567.
- 25 D-Alanine + 25 ATP + 25 CDPglycerol + UDP-N-acetyl-D-mannosamine => 25 AMP + 25 CMP + 26 H+ + 25 Diphosphate + Glycerol teichoic acid (n=25), unlinked, D-ala (specific CL) + UDP in the cytosol. Glycerol techoic acid synthesis (D-ala, n=25), no gene assigned. MetaNetX MNXR143410.
- Co2+ + Dihydrosirohydrochlorin => Cobalt-precorrin-2 + 3 H+ in the cytosol. Sirohydrochlorin cobaltochelatase (EC 4.99.1.3), encoded by CLJU_RS15695. Rhea 26269, 26270; MetaNetX MNXR97796.
- S-Adenosyl-L-methionine + Cobalt-precorrin-2 => S-Adenosyl-L-homocysteine + Cobalt-precorrin 3 + H+ in the cytosol. Precorrin-2 C20-methyltransferase (EC 2.1.1.151), encoded by CLJU_RS15715. Rhea 17997, 17999; MetaNetX MNXR96832.
- 2 H+ + 2 Superoxide anion => Hydrogen peroxide + O2 in the cytosol. Superoxide dismutase (EC 1.15.1.1), encoded by CLJU_RS14690. Rhea 20696, 20699; KEGG R00275; MetaNetX MNXR104498.
- Meso-2,6-Diaminoheptanedioate + ATP + UDP-N-acetylmuramoyl-L-alanyl-D-glutamate => ADP + H+ + Phosphate + UDP-N-acetylmuramoyl-L-alanyl-D-gamma-glutamyl-meso-2,6-diaminopimelate in the cytosol. UDP-N-acetylmuramoyl-L-alanyl-D-glutamyl-meso-2,6-diaminopimelate synthetase (EC 6.3.2.13), encoded by CLJU_RS05190. MetaNetX MNXR105013.
- D-Alanyl-D-alanine + ATP + UDP-N-acetylmuramoyl-L-alanyl-D-gamma-glutamyl-meso-2,6-diaminopimelate => ADP + H+ + Phosphate + UDP-N-acetylmuramoyl-L-alanyl-D-glutamyl-meso-2,6-diaminopimeloyl-D-alanyl-D-alanine in the cytosol. UDP-N-acetylmuramoyl-L-alanyl-D-glutamyl-meso-2,6-diaminopimeloyl-D-alanyl-D-alanine synthetase (EC 6.3.2.10), encoded by CLJU_RS05195. MetaNetX MNXR105094.
- Undecaprenyl phosphate + UDP-N-acetylmuramoyl-L-alanyl-D-glutamyl-meso-2,6-diaminopimeloyl-D-alanyl-D-alanine => Undecaprenyl-diphospho-N-acetylmuramoyl-L-alanyl-D-glutamyl-meso-2,6-diaminopimeloyl-D-alanyl-D-alanine + UMP in the cytosol. Phospho-N-acetylmuramoyl-pentapeptide-transferase (meso-2,6-diaminopimelate) (EC 2.7.8.13), encoded by CLJU_RS05200. MetaNetX MNXR102373.
- H2O + Diphosphate => H+ + 2 Phosphate in the cytosol. Inorganic diphosphatase (EC 3.6.1.1), encoded by CLJU_RS05135. Rhea 24577, 24576; KEGG R00004; MetaNetX MNXR100808.
- Acetoacetyl-ACP + H+ + NADPH <=> (3R)-3-Hydroxyacyl-[acyl-carrier protein] + NADP+ in the cytosol. 3-oxoacyl-[acyl-carrier-protein] reductase (n-C4:0) (EC 1.1.1.100), encoded by CLJU_RS20765. MetaNetX MNXR94950.
- (3R)-3-Hydroxyacyl-[acyl-carrier protein] => But-2-enoyl-[acyl-carrier protein] + H2O in the cytosol. 3-hydroxyacyl-[acyl-carrier-protein] dehydratase (n-C4:0) (EC 4.2.1.58), encoded by CLJU_RS20750. MetaNetX MNXR94885.
- But-2-enoyl-[acyl-carrier protein] + H+ + NADH => Butyryl-ACP (n-C4:0ACP) + NAD+ in the cytosol. Enoyl-[acyl-carrier-protein] reductase (NADH) (n-C4:0) (EC 2.3.1.-), encoded by CLJU_RS20775. MetaNetX MNXR97863.
- Butyryl-ACP (n-C4:0ACP) + H+ + Malonyl-[acyl-carrier protein] => 3-Oxohexanoyl-[acyl-carrier protein] + Acyl carrier protein + CO2 in the cytosol. 3-oxoacyl-[acyl-carrier-protein] synthase (n-C6:0) (EC 2.3.1.86), encoded by PRR85645.1 and CLJU_RS20780. MetaNetX MNXR94963.
- ADP + Propanoyl phosphate <=> ATP + Propionate (n-C3:0) in the cytosol. Propionate kinase (EC 2.7.2.15), encoded by CLJU_RS06265. MetaNetX MNXR95897.
- ATP + CoA + Propionate (n-C3:0) <=> AMP + Propanoyl-CoA + Diphosphate in the cytosol. Acetyl-CoA synthase (propionate) (EC 6.2.1.17), no gene assigned.
- 1,2-Diacyl-sn-glycerol (ditetradecanoyl, n-C14:0) + ATP => ADP + H+ + 1,2-ditetradecanoyl-sn-glycerol 3-phosphate in the cytosol. Diacylglycerol kinase (n-C14:0), encoded by CLJU_RS03985. MetaNetX MNXR97092.
- CTP + H+ + 1,2-ditetradecanoyl-sn-glycerol 3-phosphate => CDP-1,2-ditetradecanoylglycerol + Diphosphate in the cytosol. CDP-diacylglycerol synthetase (n-C14:0) (EC 2.7.7.41), encoded by CLJU_RS06465. MetaNetX MNXR97155.
- CDP-1,2-ditetradecanoylglycerol + Glycerol 3-phosphate => CMP + H+ + Phosphatidylglycerophosphate (ditetradecanoyl, n-C14:0) in the cytosol. Phosphatidylglycerol synthase (n-C14:0), encoded by PRR80938.1 or PRR84217.1. MetaNetX MNXR102590.
- H2O + Phosphatidylglycerophosphate (ditetradecanoyl, n-C14:0) => Phosphatidylglycerol (ditetradecanoyl, n-C14:0) + Phosphate in the cytosol. Phosphatidylglycerol phosphate phosphatase (n-C14:0), no gene assigned. MetaNetX MNXR102561.
- 1,2-Diacyl-sn-glycerol (dihexadecanoyl, n-C16:0) + ATP => ADP + H+ + 1,2-dihexadecanoyl-sn-glycerol 3-phosphate in the cytosol. Diacylglycerol kinase (n-C16:0) (EC 2.7.1.107), encoded by CLJU_RS03985. MetaNetX MNXR97094.
- CTP + H+ + 1,2-dihexadecanoyl-sn-glycerol 3-phosphate => CDP-1,2-dihexadecanoylglycerol + Diphosphate in the cytosol. CDP-diacylglycerol synthetase (n-C16:0) (EC 2.7.7.41), encoded by CLJU_RS06465. MetaNetX MNXR97157.
- CDP-1,2-dihexadecanoylglycerol + Glycerol 3-phosphate => CMP + H+ + Phosphatidylglycerophosphate (dihexadecanoyl, n-C16:0) in the cytosol. Phosphatidylglycerol synthase (n-C16:0) (EC 2.7.8.5), encoded by PRR84217.1 or PRR80938.1. MetaNetX MNXR102592.
- H2O + Phosphatidylglycerophosphate (dihexadecanoyl, n-C16:0) => Phosphatidylglycerol (dihexadecanoyl, n-C16:0) + Phosphate in the cytosol. Phosphatidylglycerol phosphate phosphatase (n-C16:0) (EC 3.1.3.27), no gene assigned. MetaNetX MNXR102563.
- 1,2-Diacyl-sn-glycerol (dihexadec-9-enoyl, n-C16:1) + ATP => ADP + H+ + 1,2-dihexadec-9-enoyl-sn-glycerol 3-phosphate in the cytosol. Diacylglycerol kinase (n-C16:1), encoded by CLJU_RS03985. MetaNetX MNXR97097.
- 1,2-Diacyl-sn-glycerol (dioctadecanoyl, n-C18:0) + ATP => ADP + H+ + 1,2-dioctadecanoyl-sn-glycerol 3-phosphate in the cytosol. Diacylglycerol kinase (n-C18:0), encoded by CLJU_RS03985. MetaNetX MNXR97098.
- CTP + H+ + 1,2-dioctadecanoyl-sn-glycerol 3-phosphate => CDP-1,2-dioctadecanoylglycerol + Diphosphate in the cytosol. CDP-diacylglycerol synthetase (n-C18:0) (EC 2.7.7.41), encoded by CLJU_RS06465. MetaNetX MNXR97160.
- CDP-1,2-dioctadecanoylglycerol + Glycerol 3-phosphate => CMP + H+ + Phosphatidylglycerophosphate (dioctadecanoyl, n-C18:0) in the cytosol. Phosphatidylglycerol synthase (n-C18:0) (EC 2.7.8.5), encoded by PRR84217.1 or PRR80938.1. MetaNetX MNXR102595.
- H2O + Phosphatidylglycerophosphate (dioctadecanoyl, n-C18:0) => Phosphatidylglycerol (dioctadecanoyl, n-C18:0) + Phosphate in the cytosol. Phosphatidylglycerol phosphate phosphatase (n-C18:0) (EC 3.1.3.27), no gene assigned. MetaNetX MNXR102566.
- 1,2-Diacyl-sn-glycerol (dioctadec-11-enoyl, n-C18:1) + ATP => ADP + H+ + 1,2-dioctadec-11-enoyl-sn-glycerol 3-phosphate in the cytosol. Diacylglycerol kinase (n-C18:1), encoded by CLJU_RS03985. MetaNetX MNXR97100.
- H+ + NADH + Trans-octadec-2-enoyl-[acyl-carrier protein] => NAD+ + Octadecanoyl-ACP (n-C18:0ACP) in the cytosol. Enoyl-[acyl-carrier-protein] reductase (NADH) (n-C18:0) (EC 1.3.1.9), encoded by CLJU_RS20775. MetaNetX MNXR97859.
- Glycerol 3-phosphate + Octadecanoyl-ACP (n-C18:0ACP) => 1-octadecanoyl-sn-glycerol 3-phosphate + Acyl carrier protein in the cytosol. Glycerol-3-phosphate acyltransferase (C18:0) (EC 2.3.1.15), encoded by CLJU_RS06280. MetaNetX MNXR99860.
- 1-octadecanoyl-sn-glycerol 3-phosphate + Octadecanoyl-ACP (n-C18:0ACP) => Acyl carrier protein + 1,2-dioctadecanoyl-sn-glycerol 3-phosphate in the cytosol. 1-octadecanoyl-sn-glycerol 3-phosphate O-acyltransferase (n-C18:0) (EC 2.3.1.51), encoded by CLJU_RS03245 or CLJU_RS19340. MetaNetX MNXR95565.
- H+ + NADH + Trans-Hex-2-enoyl-[acyl-carrier protein] => Hexanoyl-ACP (n-C6:0ACP) + NAD+ in the cytosol. Enoyl-[acyl-carrier-protein] reductase (NADH) (n-C6:0) (EC 2.3.1.-), encoded by CLJU_RS20775. MetaNetX MNXR97865.
- H+ + Hexanoyl-ACP (n-C6:0ACP) + Malonyl-[acyl-carrier protein] => 3-Oxooctanoyl-[acyl-carrier protein] + Acyl carrier protein + CO2 in the cytosol. 3-oxoacyl-[acyl-carrier-protein] synthase (n-C8:0) (EC 2.3.1.86), encoded by PRR85645.1 and CLJU_RS20780. MetaNetX MNXR94964.
- H+ + NADH + Trans-Oct-2-enoyl-[acyl-carrier protein] => NAD+ + Octanoyl-ACP (n-C8:0ACP) in the cytosol. Enoyl-[acyl-carrier-protein] reductase (NADH) (n-C8:0) (EC 2.3.1.-), encoded by CLJU_RS20775. MetaNetX MNXR97867.
- H+ + Malonyl-[acyl-carrier protein] + Octanoyl-ACP (n-C8:0ACP) => 3-Oxodecanoyl-[acyl-carrier protein] + Acyl carrier protein + CO2 in the cytosol. 3-oxoacyl-[acyl-carrier-protein] synthase (n-C10:0) (EC 2.3.1.86), encoded by PRR85645.1 and CLJU_RS20780. MetaNetX MNXR94954.
- H+ + NADH + Trans-Dodec-2-enoyl-[acyl-carrier protein] => Dodecanoyl-ACP (n-C12:0ACP) + NAD+ in the cytosol. Enoyl-[acyl-carrier-protein] reductase (NADH) (n-C12:0) (EC 2.3.1.-), encoded by CLJU_RS20775. MetaNetX MNXR97847.
- 1-dodecanoyl-sn-glycerol 3-phosphate + Dodecanoyl-ACP (n-C12:0ACP) => Acyl carrier protein + 1,2-didodecanoyl-sn-glycerol 3-phosphate in the cytosol. 1-tetradecanoyl-sn-glycerol 3-phosphate O-acyltransferase (n-C12:0) (EC 2.3.1.51), encoded by CLJU_RS19340 or CLJU_RS03245. MetaNetX MNXR95558.
- Dodecanoyl-ACP (n-C12:0ACP) + Glycerol 3-phosphate => 1-dodecanoyl-sn-glycerol 3-phosphate + Acyl carrier protein in the cytosol. Glycerol-3-phosphate acyltransferase (C12:0) (EC 2.3.1.15), encoded by CLJU_RS06280. MetaNetX MNXR99854.
- Dodecanoyl-ACP (n-C12:0ACP) + H+ + Malonyl-[acyl-carrier protein] => 3-Oxotetradecanoyl-[acyl-carrier protein] + Acyl carrier protein + CO2 in the cytosol. 3-oxoacyl-[acyl-carrier-protein] synthase (n-C14:0) (EC 2.3.1.86), encoded by PRR85645.1 and CLJU_RS20780. MetaNetX MNXR94957.
- H+ + NADH + Trans-Tetradec-2-enoyl-[acyl-carrier protein] => Myristoyl-ACP (n-C14:0ACP) + NAD+ in the cytosol. Enoyl-[acyl-carrier-protein] reductase (NADH) (n-C14:0) (EC 2.3.1.-), encoded by CLJU_RS20775. MetaNetX MNXR97851.
- Glycerol 3-phosphate + Myristoyl-ACP (n-C14:0ACP) => 1-tetradecanoyl-sn-glycerol 3-phosphate + Acyl carrier protein in the cytosol. Glycerol-3-phosphate acyltransferase (C14:0) (EC 2.3.1.15), encoded by CLJU_RS06280. MetaNetX MNXR99855.
- 1-tetradecanoyl-sn-glycerol 3-phosphate + Myristoyl-ACP (n-C14:0ACP) => Acyl carrier protein + 1,2-ditetradecanoyl-sn-glycerol 3-phosphate in the cytosol. 1-tetradecanoyl-sn-glycerol 3-phosphate O-acyltransferase (n-C14:0) (EC 2.3.1.51), encoded by CLJU_RS19340 or CLJU_RS03245. MetaNetX MNXR95559.
- H+ + Malonyl-[acyl-carrier protein] + Myristoyl-ACP (n-C14:0ACP) => 3-Oxohexadecanoyl-[acyl-carrier protein] + Acyl carrier protein + CO2 in the cytosol. 3-oxoacyl-[acyl-carrier-protein] synthase (n-C16:0) (EC 2.3.1.86), encoded by PRR85645.1 and CLJU_RS20780. MetaNetX MNXR94959.
- H+ + NADH + Trans-Hexadec-2-enoyl-[acyl-carrier protein] => NAD+ + Palmitoyl-ACP (n-C16:0ACP) in the cytosol. Enoyl-[acyl-carrier-protein] reductase (NADH) (n-C16:0) (EC 1.3.1.9), encoded by CLJU_RS20775. MetaNetX MNXR97855.
- Glycerol 3-phosphate + Palmitoyl-ACP (n-C16:0ACP) => 1-hexadecanoyl-sn-glycerol 3-phosphate + Acyl carrier protein in the cytosol. Glycerol-3-phosphate acyltransferase (C16:0) (EC 2.3.1.15), encoded by CLJU_RS06280. MetaNetX MNXR99857.
- 1-hexadecanoyl-sn-glycerol 3-phosphate + Palmitoyl-ACP (n-C16:0ACP) => Acyl carrier protein + 1,2-dihexadecanoyl-sn-glycerol 3-phosphate in the cytosol. 1-hexadecanoyl-sn-glycerol 3-phosphate O-acyltransferase (n-C16:0) (EC 2.3.1.51), encoded by CLJU_RS19340 or CLJU_RS03245. MetaNetX MNXR95561.
- H+ + Malonyl-[acyl-carrier protein] + Palmitoyl-ACP (n-C16:0ACP) => 3-Oxooctadecanoyl-[acyl-carrier protein] + Acyl carrier protein + CO2 in the cytosol. 3-oxoacyl-[acyl-carrier-protein] synthase (n-C18:0) (EC 2.3.1.41), encoded by PRR85645.1 and CLJU_RS20780. MetaNetX MNXR94961.
- 3-Oxooctadecanoyl-[acyl-carrier protein] + H+ + NADPH <=> (R)-3-Hydroxyoctadecanoyl-[acyl-carrier protein] + NADP+ in the cytosol. 3-oxoacyl-[acyl-carrier-protein] reductase (n-C18:0) (EC 1.1.1.100), encoded by CLJU_RS20765. MetaNetX MNXR94948.
- 2 Undecaprenyl-diphospho-N-acetylmuramoyl-(N-acetylglucosamine)-L-ala-D-glu-meso-2,6-diaminopimeloyl-D-ala-D-ala => 2 H+ + Two linked disacharide pentapeptide murein units (uncrosslinked, middle of chain) + 2 Undecaprenyl diphosphate in the extracellular space. Murein polymerizing transglycosylase, encoded by CLJU_RS16730. MetaNetX MNXR143252.
- Two linked disacharide pentapeptide murein units (uncrosslinked, middle of chain) => D-Alanyl-D-alanine + Two disacharide linked murein units, pentapeptide corsslinked tripeptide (A2pm->A2pm) (middle of chain) in the extracellular space. Murein crosslinking transpeptidase 1B:(A2pm->A2pm) (periplasm), encoded by CLJU_RS16730. MetaNetX MNXR143204.
- Two linked disacharide pentapeptide murein units (uncrosslinked, middle of chain) + Undecaprenyl-diphospho-N-acetylmuramoyl-(N-acetylglucosamine)-L-ala-D-glu-meso-2,6-diaminopimeloyl-D-ala-D-ala => H+ + Three linked disacharide pentapeptide murein units (uncrosslinked, middle of chain) + Undecaprenyl diphosphate in the extracellular space. Murein polymerizing transglycosylase 2 (three linked units), encoded by CLJU_RS16730. MetaNetX MNXR143251.
- Three linked disacharide pentapeptide murein units (uncrosslinked, middle of chain) => 2 D-Alanine + Three disacharide linked murein units (pentapeptide crosslinked tetrapeptide (A2pm->D-ala) tetrapeptide corsslinked tetrapeptide (A2pm->D-ala)) (middle of chain) in the extracellular space. Murein crosslinking transpeptidase 1A:(A2pm->D-ala) (periplasm), encoded by CLJU_RS16730. MetaNetX MNXR143205.
- H2O + Three disacharide linked murein units (pentapeptide crosslinked tetrapeptide (A2pm->D-ala) tetrapeptide corsslinked tetrapeptide (A2pm->D-ala)) (middle of chain) => D-Alanine + Three disacharide linked murein units (tetrapeptide crosslinked tetrapeptide (A2pm->D-ala) & tetrapeptide corsslinked tetrapeptide (A2pm->D-ala)) (middle of chain) in the extracellular space. Murein D,D-carboxypeptidase (murein5px4px4p) (periplasm) (EC 3.4.16.4), encoded by PRR86459.1 and PRR78640.1. MetaNetX MNXR143207.
- H2O + Undecaprenyl diphosphate => H+ + Phosphate + Undecaprenyl phosphate in the extracellular space. Undecaprenyl-diphosphatase (periplasm), encoded by PRR86244.1 or PRR83217.1 or PRR82679.1 or PRR79580.1. Rhea 17069, 17070; MetaNetX MNXR105042.
- Two linked disacharide pentapeptide murein units (uncrosslinked, middle of chain) => D-Alanine + Two disacharide linked murein units, pentapeptide crosslinked tetrapeptide (A2pm->D-ala) (middle of chain) in the extracellular space. Murein crosslinking transpeptidase 1A:(A2pm->D-ala) (periplasm), encoded by CLJU_RS16730. MetaNetX MNXR101426.
- H2O + Two disacharide linked murein units, pentapeptide crosslinked tetrapeptide (A2pm->D-ala) (middle of chain) => D-Alanine + Two disacharide linked murein units, tetrapeptide corsslinked tetrapeptide (A2pm->D-ala) (middle of chain) in the extracellular space. Murein D,D-carboxypeptidase (murein5px4p) (periplasm) (EC 3.4.16.4), encoded by PRR86459.1 and PRR78640.1. MetaNetX MNXR143206.
- H2O + Two linked disacharide pentapeptide murein units (uncrosslinked, middle of chain) => D-Alanine + Two linked disacharide pentapeptide and tetrapeptide murein units (uncrosslinked, middle of chain) in the extracellular space. Murein D,D-carboxypeptidase (murein5p5p) (periplasm) (EC 3.4.16.4), encoded by PRR86459.1 and PRR78640.1. MetaNetX MNXR101431.
- H2O + Two linked disacharide pentapeptide and tetrapeptide murein units (uncrosslinked, middle of chain) => D-Alanine + Two linked disacharide tetrapeptide murein units (uncrosslinked, middle of chain) in the extracellular space. Murein D,D-carboxypeptidase (murein5p4p) (periplasm) (EC 3.4.16.4), encoded by PRR86459.1 and PRR78640.1. MetaNetX MNXR143208.
- DTTP + H2O => DTMP + H+ + Diphosphate in the cytosol. Nucleoside triphosphate pyrophosphorylase (dttp) (EC 3.6.1.19, 3.6.1.9), encoded by CLJU_RS20535. Rhea 28537, 28534; KEGG R11323; MetaNetX MNXR97809.
- Apoprotein + CoA => Acyl carrier protein + H+ + Adenosine 3',5'-bisphosphate in the cytosol. Acyl-carrier protein synthase (EC 2.7.8.7), encoded by PRR86358.1. MetaNetX MNXR95403.
- Glycerophosphoglycerol + H2O => Glycerol 3-phosphate + Glycerol + H+ in the cytosol. Glycerophosphodiester phosphodiesterase (Glycerophosphoglycerol) (EC 3.1.4.46), encoded by PRR82675.1. MetaNetX MNXR100413.
- H+ + L-Lactaldehyde + NADH <=> (S)-Propane-1,2-diol + NAD+ in the cytosol. Lacaldehyde reductase (S-propane-1,2-diol forming) (EC 1.1.1.77), encoded by PRR81073.1 or PRR82595.1. Rhea 15936, 15935; KEGG R02258; MetaNetX MNXR95714.
- D-Glucose 6-phosphate <=> D-Fructose 6-phosphate in the cytosol. Glucose-6-phosphate isomerase (EC 5.3.1.9), encoded by PRR86919.1. MetaNetX MNXR102535.
- D-Fructose 6-phosphate + L-Glutamine => D-Glucosamine 6-phosphate + L-Glutamate in the cytosol. Glutamine-fructose-6-phosphate transaminase (EC 2.6.1.16), encoded by CLJU_RS19905. MetaNetX MNXR100107.
- ATP + D-Fructose 6-phosphate => ADP + D-Fructose 1,6-bisphosphate + H+ in the cytosol. Phosphofructokinase (EC 2.7.1.11), encoded by CLJU_RS01590. Rhea 16111, 16109; MetaNetX MNXR102507.
- D-Fructose 1,6-bisphosphate + H2O => D-Fructose 6-phosphate + Phosphate in the cytosol. Fructose-bisphosphatase (EC 3.1.3.11), encoded by CLJU_RS14330. Rhea 11067, 11065; MetaNetX MNXR99465.
- ATP + N2-Formyl-N1-(5-phospho-D-ribosyl)glycinamide + L-Glutamine + H2O => ADP + 2-(Formamido)-N1-(5-phospho-D-ribosyl)acetamidine + L-Glutamate + H+ + Phosphate in the cytosol. Phosphoribosylformylglycinamidine synthase (EC 6.3.5.3), encoded by PRR86502.1. Rhea 17132, 17129; MetaNetX MNXR138721.
- ATP + 2-(Formamido)-N1-(5-phospho-D-ribosyl)acetamidine => ADP + 5-amino-1-(5-phospho-D-ribosyl)imidazole + 2 H+ + Phosphate in the cytosol. Phosphoribosylaminoimidazole synthase (EC 6.3.3.1), encoded by PRR84004.1. Rhea 23033, 23032; MetaNetX MNXR138720.
- 5-amino-1-(5-phospho-D-ribosyl)imidazole => 5-hydroxybenzimidazole + Formate + Ammonium + Phosphate in the cytosol. 5-hydroxybenzimidazole synthase, no gene assigned. MetaNetX MNXR95077.
- 5-hydroxybenzimidazole + 2 S-Adenosyl-L-methionine + NADPH => 2 S-Adenosyl-L-homocysteine + 5,6-Dimethylbenzimidazole + H2O + H+ + NADP+ in the cytosol. 5-hydroxybenzimidazole methyltransferase, no gene assigned. MetaNetX MNXR95075.
- 5-amino-1-(5-phospho-D-ribosyl)imidazole + CO2 <=> 5-amino-1-(5-phospho-D-ribosyl)imidazole-4-carboxylate + H+ in the cytosol. Phosphoribosylaminoimidazole carboxylase (EC 4.1.1.21), encoded by CLJU_RS04205. Rhea 10794, 10795; MetaNetX MNXR95646.
- GTP + 3 H2O => 2 5 Diamino 6 hydroxy 4 5 phosphoribosylamino pyrimidine + Formate + 2 H+ + Diphosphate in the cytosol. GTP cyclohydrolase II, encoded by PRR84864.1. MetaNetX MNXR100454.
- 2-Demethylmenaquinol 8 + S-Adenosyl-L-methionine => S-Adenosyl-L-homocysteine + H+ + Menaquinol 8 in the cytosol. S-adenosylmethione:2-demthylmenaquinole methyltransferase (menaquinone 8) (EC 2.1.1.163), encoded by PRR85399.1. Rhea 30064, 30063; MetaNetX MNXR95819.
- Fumarate + Menaquinol 8 => Menaquinone 8 + Succinate in the cytosol. Fumarate reductase, encoded by PRR82670.1. Rhea 29216, 29215; MetaNetX MNXR99637.
- (S)-Dihydroorotate + Menaquinone 8 => Menaquinol 8 + Orotate in the cytosol. Dihydroorotic acid (menaquinone-8), encoded by CLJU_RS17575 and CLJU_RS17580. Rhea 29200, 29201; MetaNetX MNXR97421.
- H2O + Thiamin => 4-Amino-5-hydroxymethyl-2-methylpyrimidine + 4-Methyl-5-(2-hydroxyethyl)-thiazole + H+ in the cytosol. Thiaminase (EC 3.5.99.2), no gene assigned. MetaNetX MNXR138876.
- 4-Amino-5-hydroxymethyl-2-methylpyrimidine + ATP => 4-Amino-2-methyl-5-phosphomethylpyrimidine + ADP + H+ in the cytosol. Hydroxymethylpyrimidine kinase (ATP) (EC 2.7.1.49), encoded by CLJU_RS16285. MetaNetX MNXR143164.
- Citrate <=> Isocitrate in the cytosol. Aconitate hydratase (EC 4.2.1.3), encoded by PRR84439.1. Rhea 10339, 10336; KEGG R01324; MetaNetX MNXR95384.
- Putrescine + Pyruvate => 4-Aminobutanal + L-Alanine in the cytosol. Putrescine Transaminase  pyruvate, no gene assigned.